Biosynthesis of streptoseomycin in Streptomyces seoulensis

Organism: Streptomyces seoulensis (NCBI taxon 73044)
Biosynthetic class: PKS
Locus: MG891745.1
Annotation: completeness unknown, quality questionable.

Compounds
- streptoseomycin: bioactivity: antibacterial

Genes, in cluster order
- AWH12904.1 (293 aa, - strand): KR domain-containing protein. predicted role: biosynthetic, additional; domain order PKS_KR
- AWH12905.1 (222 aa, + strand): TetR-family transcriptional regulator
- AWH12903.1 (160 aa, + strand): hypothetical protein
- AWH12906.1 (270 aa, + strand): StmE. predicted role: regulatory
- AWH12907.1 (152 aa, + strand): StmD
- AWH12908.1 (256 aa, - strand): StmY. predicted role: biosynthetic, additional; domains PF00561, Abhydrolase_6
- AWH12909.1 (368 aa, - strand): StmG. predicted role: biosynthetic, additional; domains AMP-binding
- AWH12910.1 (402 aa, - strand): StmH. predicted role: biosynthetic, additional
- AWH12911.1 (253 aa, + strand): StmM1. predicted role: biosynthetic, additional
- AWH12912.1 (475 aa, + strand): StmI
- AWH12913.1 (262 aa, + strand): StmJ
- AWH12914.1 (315 aa, - strand): StmO1
- AWH12915.1 (415 aa, - strand): StmO2. predicted role: biosynthetic, additional
- AWH12916.1 (421 aa, - strand): StmP1. predicted role: biosynthetic, additional; domains p450
- AWH12917.1 (281 aa, + strand): StmM2. predicted role: biosynthetic, additional; domain order oMT
- AWH12918.1 (349 aa, - strand): StmK. predicted role: biosynthetic, additional
- AWH12919.1 (290 aa, - strand): StmL
- AWH12920.1 (64 aa, - strand): StmF. predicted role: other
- AWH12921.1 (390 aa, - strand): StmP2. predicted role: biosynthetic, additional; domains p450
- AWH12922.1 (253 aa, - strand): StmM3. predicted role: biosynthetic, additional
- AWH12923.1 (301 aa, + strand): StmN
- AWH12924.1 (275 aa, + strand): StmQ
- AWH12925.1 (392 aa, + strand): StmP3. predicted role: biosynthetic, additional; domains p450
- AWH12926.1 (276 aa, + strand): StmR
- AWH12927.1 (471 aa, + strand): StmS
- AWH12928.1 (316 aa, - strand): StmT. predicted role: biosynthetic, additional; domains PF07366
- AWH12929.1 (248 aa, + strand): StmU
- AWH12930.1 (331 aa, + strand): StmO4. predicted role: biosynthetic, additional; domain order TauD
- AWH12931.1 (257 aa, - strand): StmV. predicted role: biosynthetic, additional; domain order Thioesterase
- AWH12932.1 (411 aa, - strand): StmP4. predicted role: biosynthetic, additional; domains p450
- AWH12933.1 (260 aa, + strand): StmM4. predicted role: biosynthetic, additional
- AWH12934.1 (478 aa, - strand): StmW. predicted role: transport
- AWH12935.1 (67 aa, - strand): StmF1. predicted role: other
- AWH12936.1 (5966 aa, + strand): StmA. predicted role: biosynthetic; domain order PKS_KS(Hybrid-KS) - PKS_AT - PKS_PP - PKS_KS(Modular-KS) - PKS_AT - PKS_KR - PKS_PP - PKS_KS(Modular-KS) - PKS_AT - PKS_DH - PKS_KR - PKS_PP - PKS_KS(Modular-KS) - PKS_AT - PKS_DH - PKS_KR - ACP - PKS_Docking_Cterm
- AWH12937.1 (4778 aa, + strand): StmB. predicted role: biosynthetic; domain order PKS_Docking_Nterm - PKS_KS(Modular-KS) - PKS_AT - PKS_KR - ACP - PKS_KS(Modular-KS) - PKS_AT - PKS_KR - PKS_PP - PKS_KS(Modular-KS) - PKS_AT - PKS_DH - PKS_KR - PKS_PP - PKS_Docking_Cterm
- AWH12938.1 (3665 aa, + strand): StmC. predicted role: biosynthetic; domain order PKS_Docking_Nterm - PKS_KS(Modular-KS) - PKS_AT - PKS_DH - PKS_KR - PKS_PP - PKS_KS(Modular-KS) - PKS_AT - PKS_DH - PKS_KR - PKS_PP - Thioesterase
- AWH12939.1 (211 aa, - strand): StmX
- AWH12940.1 (270 aa, - strand): StmO3. predicted role: biosynthetic, additional; domains PhyH
- AWH12941.1 (310 aa, + strand): HTH-type transcriptional regulator. predicted role: regulatory
- AWH12942.1 (170 aa, - strand): monooxygenase. predicted role: biosynthetic, additional
- AWH12943.1 (445 aa, - strand): crotonyl-CoA reductase/carboxylase. predicted role: biosynthetic, additional; domain order PKS_ER

References: PMID 29697266